Network: Common pathway of coagulation cascade, F5 activation
KEGG network element N01511, Homo sapiens
Type: Reference

Definition
F5 -- F2a -> F5a -> (F10a+F5a)

Steps
(1) F5 is converted or moved to F5a (Coagulation factor Va) by F2a (Thrombin).
(2) F5a leads to (F10a+F5a) (Coagulation factor Xa+Coagulation factor Va).

Metabolites
* Thrombin (C00752)
* Coagulation factor Va (C03780)
* Coagulation factor Xa (C01065)

Genes
* F5; coagulation factor V (GeneID 2153)

Network maps
* Coagulation cascade (nt06514)

Pathways
* Complement and coagulation cascades (hsa04610)

References
* Palta S et al. Overview of the coagulation system. Indian J Anaesth 58:515-23 (2014) doi:10.4103/0019-5049.144643
